Regulon: NagQ regulon
Organism: Brucella melitensis 16M
Source: RegPrecise 3
Regulator type: Transcription factor
Regulation mode: repressor
Size: 8 genes in 2 operons
Method: comparative genomics reconstruction; positions are relative to the first gene's start codon
Biological process: N-acetylglucosamine utilization
Effector: N-acetylglucosamine
Regulator family: GntR/Others
Regulator locus tag: BMEII0757
Regulog: NagQ - Rhizobiales

Regulated operons:
Operon nagK-nagQ
  Site: AATGCCAAAAACGCACCA at -132 (score -1.1)
  nagK (BMEII0756): N-acetylglucosamine kinase of eukaryotic type (EC 2.7.1.59)
  nagQ (BMEII0757): Transcriptional regulator of N-Acetylglucosamine utilization, GntR family
Operon nagT-nagT-nagU-nagV-nagD-nagW
  Site: TGGTGCGTTTTTGGCATT at -219 (score 4.7)
  nagT (BMEII0755): N-Acetyl-D-glucosamine ABC transport system, sugar-binding protein
  nagT (BMEII0754): N-Acetyl-D-glucosamine ABC transport system, sugar-binding protein
  nagU (BMEII0753): N-Acetyl-D-glucosamine ABC transport system, permease protein 1
  nagV (BMEII0752): N-Acetyl-D-glucosamine ABC transport system, permease protein 2
  nagD (BMEII0751): Hypothetical oxidoreductase related to N-acetylglucosamine utilization
  nagW (BMEII0750): N-Acetyl-D-glucosamine ABC transport system ATP-binding protein
